# NAIP
Type: protein
Organism: Homo sapiens
Identifier: Q13075
Protein name: Baculoviral IAP repeat-containing protein 1

Targets:
- NAIP down-regulates CASP9 by binding. PMID 15280366
- NAIP is a component of NLRC4 inflammasome (complex). PMID 30288079